Caption: PMT deamidates and activates heterotrimeric Gα proteins. The activation of diverse G protein-coupled receptor signal transduction pathways by PMT leads to several phenotypes that are disruptive to the host. PMT activates Gαi, Gαq/11, and Gα12/13 but not Gαs. PMT also triggers the release of Gβγ from the heterotrimeric complex, which leads to activation of the phosphoinositide-3-kinase (PI3K) pathway.
Paper: What a Difference a Dalton Makes: Bacterial Virulence Factors Modulate Eukaryotic Host Cell Signaling Systems via Deamidation. Erica J. Washington, et al. Microbiol Mol Biol Rev. 2013 Sep;77(3):527-539. PMC3811613, Fig 4
Pathway figure: PMT deamidates and activates heterotrimeric GA proteins
